N-(4-aminobutyl)-3-aminopropanal (cpd39648) in ModelSEED biochemistry

formula C7H18N2O, charge 2; SMILES [NH3+]CCCC[NH2+]CCC=O; InChIKey MMMHAACFRAVQHI-UHFFFAOYSA-P

ChEBI 183796

Formed in:
- H2O + O2 + Spermidine => NH3 + H2O2 + N-(4-aminobutyl)-3-aminopropanal (rxn54691)
- spermine dialdehyde <=> Propenal + N-(4-aminobutyl)-3-aminopropanal (rxn56673)
Consumed in:
- N-(4-aminobutyl)-3-aminopropanal <=> Putrescine + Propenal (rxn56669)
- H2O + NAD + N-(4-aminobutyl)-3-aminopropanal => NADH + 2 H+ + N-(2-carboxyethyl)putrescine (rxn56675)